# Myelin proteolipid
KEGG compound C02706

## Properties
Formula: C4H6N2O3R2

## Reactions
Palmitoyl-CoA + Myelin proteolipid <=> CoA + Myelin proteolipid O-palmitoylprotein (R04022, EC 2.3.1.100)

## Comment
Generic compound in reaction hierarchy

## Cross-references
PubChem: 5669
